Purine metabolism in Clostridium luticellarii
Subsystem of Scott2024 - Genome-scale metabolic model of Clostridium luticellarii (BioModels MODEL2411260001), a genome-scale metabolic model of Clostridium luticellarii. It holds 43 reactions and 21 genes.
The model assigns no subsystems; reactions are grouped by the KEGG pathway of their KEGG reaction, so a group may be only a fragment of its pathway.

reaction | equation | compartment | EC | gene rule | PMID
Adenylate kinase | AMP + ATP <-> 2 ADP | cytosol | 2.7.4.3 | CLJU_RS20110 [PRR86734.1] | -
ATP maintenance requirement | ATP + H2O -> ADP + H+ + Phosphate | cytosol | 3.6.1.5, 3.6.3.34, 3.6.3.20, 3.6.3.53, 3.6.3.8, 3.6.3.32, 3.6.4.12, 3.6.3.48, 3.6.3.40, 3.6.3.9, 3.6.3.23, 3.6.3.22, 3.6.3.54, 3.6.3.1, 3.6.1.8, 3.6.3.29, 3.6.3.17, 3.6.3.50, 3.6.3.39, 3.6.3.19, 3.6.3.4, 3.6.3.35, 3.6.3.16, 3.6.4.4, 3.6.3.37, 3.6.4.8, 3.6.3.31, 3.6.3.6, 3.6.4.5, 3.6.3.52, 3.6.3.2, 3.6.3.14, 3.6.3.51, 3.6.3.25, 3.6.3.38, 3.6.3.33, 3.6.3.43, 3.6.4.10, 3.6.4.13, 3.6.3.3, 3.6.3.10, 3.6.3.24, 3.6.3.44, 3.6.3.15, 3.6.3.5, 3.6.1.3, 3.6.1.15, 3.6.4.2, 3.6.4.3, 3.6.3.42, 3.6.3.11, 3.6.3.28, 3.6.3.30, 3.6.4.1, 3.6.4.11, 3.6.3.47, 3.6.4.6, 3.6.3.36, 3.6.3.21, 3.6.3.12, 3.6.3.18, 3.6.3.26, 3.6.3.27, 3.6.3.7, 3.6.4.9, 3.6.4.7, 3.6.3.46, 3.6.3.41, 3.6.3.49 | - | -
Glutamine phosphoribosyldiphosphate amidotransferase | L-Glutamine + H2O + 5-Phospho-alpha-D-ribose 1-diphosphate -> L-Glutamate + Diphosphate + 5-Phospho-beta-D-ribosylamine | cytosol | 2.4.2.14 | CLJU_RS04215 [PRR84005.1] | -
Phosphoribosylglycinamide synthase | ATP + Glycine + 5-Phospho-beta-D-ribosylamine -> ADP + N1-(5-Phospho-D-ribosyl)glycinamide + H+ + Phosphate | cytosol | 6.3.4.13 | CLJU_RS04235 [PRR84001.1] | -
Phosphoribosylglycinamide formyltransferase | 10-Formyltetrahydrofolate + N1-(5-Phospho-D-ribosyl)glycinamide <-> N2-Formyl-N1-(5-phospho-D-ribosyl)glycinamide + H+ + 5,6,7,8-Tetrahydrofolate | cytosol | 2.1.2.2 | PRR84003.1 | -
Phosphoribosylaminoimidazolecarboxamide formyltransferase | 10-Formyltetrahydrofolate + 5-Amino-1-(5-Phospho-D-ribosyl)imidazole-4-carboxamide <-> 5-Formamido-1-(5-phospho-D-ribosyl)imidazole-4-carboxamide + 5,6,7,8-Tetrahydrofolate | cytosol | 2.1.2.3 | CLJU_RS04230 [PRR84002.1] or CLJU_RS10900 [PRR85848.1] | -
IMP cyclohydrolase | H2O + IMP <-> 5-Formamido-1-(5-phospho-D-ribosyl)imidazole-4-carboxamide | cytosol | 2.1.2.3, 3.5.4.10 | CLJU_RS04230 [PRR84002.1] or CLJU_RS10900 [PRR85848.1] | -
GTP diphosphokinase | ATP + GTP -> AMP + Guanosine 3'-diphosphate 5'-triphosphate + H+ | cytosol | 2.7.6.5 | CLJU_RS16615 [PRR84788.1] | -
Nucleoside-diphosphate kinase (ATP:GDP) | ATP + GDP <-> ADP + GTP | cytosol | 2.7.4.6 | - | -
Purine-nucleoside phosphorylase (Adenosine) | Adenosine + Phosphate <-> Adenine + Alpha-D-Ribose 1-phosphate | cytosol | 2.4.2.1 | CLJU_RS10190 [PRR85810.1] | -
Purine-nucleoside phosphorylase (Deoxyadenosine) | Deoxyadenosine + Phosphate <-> 2-Deoxy-D-ribose 1-phosphate + Adenine | cytosol | 2.4.2.1 | CLJU_RS10190 [PRR85810.1] | -
Purine-nucleoside phosphorylase (Deoxyguanosine) | Deoxyguanosine + Phosphate <-> 2-Deoxy-D-ribose 1-phosphate + Guanine | cytosol | 2.4.2.1, 2.4.2.4 | CLJU_RS10190 [PRR85810.1] | -
Purine-nucleoside phosphorylase (Deoxyinosine) | Deoxyinosine + Phosphate <-> 2-Deoxy-D-ribose 1-phosphate + Hypoxanthine | cytosol | 2.4.2.1, 2.4.2.4 | CLJU_RS10190 [PRR85810.1] | -
Hypoxanthine phosphoribosyltransferase (Hypoxanthine) | Hypoxanthine + 5-Phospho-alpha-D-ribose 1-diphosphate -> IMP + Diphosphate | cytosol | 2.4.2.8 | CLJU_RS20465 [PRR81821.1] | -
Adenylosuccinate synthase | L-Aspartate + GTP + IMP -> N6-(1,2-Dicarboxyethyl)-AMP + GDP + 2 H+ + Phosphate | cytosol | 6.3.4.4 | CLJU_RS20860 [PRR82669.1] | -
Adenylsuccinate lyase | N6-(1,2-Dicarboxyethyl)-AMP -> AMP + Fumarate | cytosol | 4.3.2.2 | PRR83095.1 | -
IMP dehydrogenase | H2O + IMP + NAD+ -> H+ + NADH + Xanthosine 5'-phosphate | cytosol | 1.1.1.205 | CLJU_RS18305 [PRR86931.1] | -
GMP synthase | ATP + L-Glutamine + H2O + Xanthosine 5'-phosphate -> AMP + L-Glutamate + GMP + 2 H+ + Diphosphate | cytosol | 6.3.5.2 | PRR86930.1 | -
Guanylate kinase (GMP:ATP) | ATP + GMP <-> ADP + GDP | cytosol | 2.7.4.8 | CLJU_RS06145 [PRR86442.1] | -
Purine-nucleoside phosphorylase (Inosine) | Inosine + Phosphate <-> Hypoxanthine + Alpha-D-Ribose 1-phosphate | cytosol | 2.4.2.15, 2.4.2.1 | CLJU_RS10190 [PRR85810.1] | -
Purine-nucleoside phosphorylase (Guanosine) | Guanosine + Phosphate <-> Guanine + Alpha-D-Ribose 1-phosphate | cytosol | 2.4.2.15, 2.4.2.1 | CLJU_RS10190 [PRR85810.1] | -
Guanine phosphoribosyltransferase | Guanine + 5-Phospho-alpha-D-ribose 1-diphosphate -> GMP + Diphosphate | cytosol | 2.4.2.8, 2.4.2.7, 2.4.2.22 | CLJU_RS20465 [PRR81821.1] | -
Purine-nucleoside phosphorylase (Xanthosine) | Phosphate + Xanthosine <-> Alpha-D-Ribose 1-phosphate + Xanthine | cytosol | 2.4.2.1, 2.4.2.- | CLJU_RS10190 [PRR85810.1] | -
Adenine phosphoribosyltransferase | Adenine + 5-Phospho-alpha-D-ribose 1-diphosphate -> AMP + Diphosphate | cytosol | 2.4.2.8, 2.4.2.7 | PRR84787.1 | -
Adenine deaminase | Adenine + H2O + H+ -> Hypoxanthine + Ammonium | cytosol | 3.5.4.2 | PRR81209.1 | -
Nucleoside triphosphate pyrophosphorylase (ditp) | DITP(4-) + H2O -> DIMP C10H12N4O7P + H+ + Diphosphate | cytosol | 3.6.1.66, 3.6.1.- | CLJU_RS20535 [PRR85598.1] | -
Nucleoside triphosphate pyrophosphorylase (gtp) | GTP + H2O -> GMP + H+ + Diphosphate | cytosol | 3.6.1.8, 3.6.1.-, 3.6.1.9 | CLJU_RS20535 [PRR85598.1] | -
Pyruvate kinase | ADP + H+ + Phosphoenolpyruvate -> ATP + Pyruvate | cytosol | 2.7.1.40 | CLJU_RS01595 [PRR86332.1] | -
Ribonucleoside-diphosphate reductase (ADP) | ADP + Reduced thioredoxin -> DADP + H2O + Oxidized thioredoxin | cytosol | 1.17.4.1 | CLJU_RS03365 [PRR84416.1] | -
Nucleoside-diphosphate kinase (ATP:dADP) | ATP + DADP <-> ADP + DATP | cytosol | 2.7.4.6 | - | -
Deoxyadenylate kinase | ATP + DAMP <-> ADP + DADP | cytosol | 2.7.4.11, 2.7.4.13, 2.7.4.3 | CLJU_RS20110 [PRR86734.1] | -
Ribonucleoside-diphosphate reductase (GDP) | GDP + Reduced thioredoxin -> DGDP + H2O + Oxidized thioredoxin | cytosol | 1.17.4.1 | CLJU_RS03365 [PRR84416.1] | -
Deoxyguanylate kinase (dGMP:ATP) | ATP + DGMP <-> ADP + DGDP | cytosol | 2.7.4.13, 2.7.4.12, 2.7.4.8 | CLJU_RS06145 [PRR86442.1] | -
Nucleoside-diphosphate kinase (ATP:dGDP) | ATP + DGDP <-> ADP + DGTP | cytosol | 2.7.4.6 | - | -
Nucleoside triphosphate pyrophosphorylase (dgtp) | DGTP + H2O -> DGMP + H+ + Diphosphate | cytosol | 3.6.1.-, 3.6.1.19, 3.6.1.9 | CLJU_RS20535 [PRR85598.1] | -
Ribonucleoside triphosphate reductase  GTP | GTP + Reduced thioredoxin -> DGTP + H2O + Oxidized thioredoxin | cytosol | 1.17.4.2 | CLJU_RS00895 [PRR82117.1] | -
Ribonucleoside triphosphate reductase  ATP | ATP + Reduced thioredoxin -> DATP + H2O + Oxidized thioredoxin | cytosol | 1.17.4.2 | CLJU_RS00895 [PRR82117.1] | -
Nucleoside triphosphate pyrophosphorylase (atp) | ATP + H2O -> AMP + H+ + Diphosphate | cytosol | 3.6.1.8, 3.6.1.9 | CLJU_RS20535 [PRR85598.1] | -
Nucleoside triphosphate pyrophosphorylase (itp) | H2O + ITP -> H+ + IMP + Diphosphate | cytosol | 3.6.1.8, 3.6.1.-, 3.6.1.9 | CLJU_RS20535 [PRR85598.1] | -
Adenosine deaminase | Adenosine + H2O + H+ -> Inosine + Ammonium | cytosol | 3.5.4.4 | PRR81209.1 | -
Deoxyadenosine deaminase | Deoxyadenosine + H2O + H+ -> Deoxyinosine + Ammonium | cytosol | 3.5.4.4 | PRR81209.1 | -
Phosphoribosylaminoimidazolesuccinocarboxamide synthase | 5-amino-1-(5-phospho-D-ribosyl)imidazole-4-carboxylate + L-Aspartate + ATP <-> (S)-2-[5-Amino-1-(5-phospho-D-ribosyl)imidazole-4-carboxamido]succinate + ADP + H+ + Phosphate | cytosol | 6.3.2.6 | PRR84006.1 | -
Adenylosuccinate lyase | (S)-2-[5-Amino-1-(5-phospho-D-ribosyl)imidazole-4-carboxamido]succinate -> 5-Amino-1-(5-Phospho-D-ribosyl)imidazole-4-carboxamide + Fumarate | cytosol | 4.3.2.2 | PRR83095.1 | -

Genes: CLJU_RS20110, CLJU_RS20860, CLJU_RS04230, CLJU_RS10900, CLJU_RS06145, CLJU_RS04215, CLJU_RS16615, CLJU_RS20465, CLJU_RS18305, CLJU_RS10190, CLJU_RS20535, CLJU_RS01595, CLJU_RS03365, CLJU_RS00895, CLJU_RS04235, PRR81209.1, PRR84787.1, PRR83095.1, PRR84003.1, PRR86930.1, PRR84006.1